Possible Homo sapiens genes, matched automatically to the figure's text: TSC2, MTOR, ULK1, GSK3B, IGF1R, CCND1, IRS1

Caption: The impact of metformin on cancer-related signaling pathways via AMPK activation. AMPK activation by metformin disrupts key cancer-related signaling pathways, leading to inhibition of tumor growth and proliferation. AMPK deactivates the mTOR signaling pathway through phosphorylation and degradation mechanisms, inhibiting proteins such as p70S6K and 4E-BP1 involved in mRNA translation, thereby limiting cancer cell proliferation. Additionally, AMPK reduces phosphorylation of IRS-1, impairing signal transmission from IRs and IGF-1Rs, which disrupts the PI3K/Akt/mTOR signaling axis. In breast cancer, AMPK activation supports the survival of dormant ER+ tumor cells under low-estrogen conditions. In ovarian cancer, AMPK influences the AMPK/GSK3β axis, triggering cyclin D1 degradation through the ubiquitin-proteasome system, resulting in cell cycle arrest at the G1 phase. AMPK activation also promotes the production of ROS and induces apoptosis, which collectively hinder tumor growth [20,22,23,25,34,41]. Abbreviations: 4E-BP1: Eukaryotic translation initiation factor 4E-binding protein 1; Akt: Protein kinase B; AMPK: AMP-activated protein kinase; ER+: Estrogen receptor-positive; GSK3β: Glycogen synthase kinase 3 beta; IGF-1R: Insulin-like growth factor receptor; IR: Insulin receptor; IRS-1: Insulin receptor sub-strate-1; mTOR: Mammalian target of rapamycin; mRNA: Messenger RNA; p38MAPK: p38 mitogen-activated protein kinase; p70S6K: p70 ribosomal protein S6 kinase; PI3K: Phosphoinositide 3-kinase; Raptor: Regulatory-associated protein of mTOR; ROS: Reactive oxygen species; TSC2: Tuberous sclerosis complex 2; ULK1: Unc-51-like autophagy activating kinase 1. Created with www.BioRender.com
Paper: Anti-Diabetic Therapies and Cancer: From Bench to Bedside. Dimitris Kounatidis, et al. Biomolecules. 2024 Nov;14(11). PMC11591849, F1
Pathway figure: Impact of metformin on cancer-related signaling pathways via AMPK activation
